A drug

Properties
Component: (Atractylodes lancea rhizome | Atractylodes rhizome), Magnolia bark, Citrus unshiu peel, Ginger, Jujube, Glycyrrhiza, Cyperus rhizome, Amomum seed, Patchouli

Efficacy
Anti-inflammatory, Digestant, Stomachic

This drug is Koshaheiisan.
KEGG drug D09099

Classification
Risk category of Japanese OTC drugs > Second-class OTC drugs > TCM formulas > Koshaheiisan
Traditional Chinese Medicine in Japan > Formulas > Formulas for stomach > Formulas for abdominal distension treatment
Traditional Chinese Medicine in Japan > Formulas > Formulas for dampness > Formulas for resolving dampness

Cross-references
PubChem: 96025779
